Pathway figure: The ethylmalonyl-CoA pathway as studied in isocitrate lyase-negative R
Paper: Synthesis of C5-dicarboxylic acids from C2-units involving crotonyl-CoA carboxylase/reductase: The ethylmalonyl-CoA pathway. Tobias J. Erb, et al. Proc Natl Acad Sci U S A. 2007 Jun 19;104(25):10631-10636. PMC1965564, F4

Caption: The ethylmalonyl-CoA pathway as studied in isocitrate lyase-negative R. sphaeroides. Crotonyl-CoA carboxylase/reductase was identified as the key enzyme of the herein-described acetyl-CoA assimilation pathway distinct from the glyoxylate cycle. Mutations in the genes encoding β-ketothiolase and mesaconyl-CoA hydratase were previously shown to result in an acetate-minus phenotype (). The bifunctional β-methylmalyl-CoA/malyl-CoA lyase catalyses the cleavage of β-methylmalyl-CoA as well as the condensation of acetyl-CoA and glyoxylate to form malyl-CoA (). Dotted lines indicate steps that have not been elucidated so far. Exogenous CO2 is not required for growth with acetate as sole carbon source, indicating that the two molecules of CO2 fixed in the ethylmalonyl-CoA pathway are derived from the oxidation of acetyl-CoA.
